N(7)-methylguanine-tRNA biosynthesis in Streptococcus pyogenes serotype M3 (strain ATCC BAA-595 / MGAS315)

Class: tRNA modification

Member: tRNA (guanine-N(7)-)-methyltransferase, gene trmB (SpyM3_1500), UniProt P0DG18, EC 2.1.1.33
  guanosine(46) in tRNA + S-adenosyl-L-methionine = N(7)-methylguanosine(46) in tRNA + S-adenosyl-L-homocysteine [RHEA:42708]
  Evidence for the pathway: by sequence model
